Sh3bp1 (MGI:MGI:104603)
Organism: Mus musculus
Type: Gene Ontology causal activity model

Annotated activities:
- Sh3bp1 has SH3 domain binding; input Abl1 [PMID 8438166]